Reaction: NAD+ + H2O + 3-Methoxybenzaldehyde <-> NADH + H+ + m-Methoxybenzoate (SABIO-RK)

Homo sapiens: aldehyde dehydrogenase (NAD+) (EC 1.2.1.3), ALDH2 (P05091). Source: Kinetics and Specificity of Human Liver Aldehyde Dehydrogenases toward Aliphatic, Aromatic, and Fused Polycyclic Aldehydes (PMID 8605195).
  NAD+ + 3-Methoxybenzaldehyde + H2O => m-Methoxybenzoate + H+ + NADH; tissue liver; pH 9.5, 25 °C; Km(3-Methoxybenzaldehyde) 9e-08 ± 5e-09 M, kcat 5.833 ± 0.5 s^-1